Ligand: A7VMS6
Organism: Mus musculus

Receptors in cell-cell communication lists:
A0A0N4SV83: listed by OmniPath ligrecextra; stimulation; PMID 9560253, 9295021, 18448674, 18332182
Canx (Calnexin): listed by OmniPath ligrecextra; PMID 7876141, 35271311, 29568061, 17467700
Cd3d (T-cell surface glycoprotein CD3 delta chain): listed by OmniPath ligrecextra; PMID 31848223, 32196115
Cd3g (T-cell surface glycoprotein CD3 gamma chain): listed by OmniPath ligrecextra; PMID 31848223, 32196115
Cd4 (T-cell surface glycoprotein CD4): listed by OmniPath ligrecextra; PMID 32196115
Cd8a (T-cell surface glycoprotein CD8 alpha chain): listed by OmniPath ligrecextra; stimulation; PMID 1908512, 12853576, 9177355, 10809759, 12899833, 9331948, 21645925, 10843658
Cd8b (T-cell surface glycoprotein CD8 beta chain): listed by OmniPath ligrecextra; stimulation
Ddr1 (Epithelial discoidin domain-containing receptor 1): listed by OmniPath ligrecextra
Erbb2 (Receptor tyrosine-protein kinase erbB-2): listed by OmniPath ligrecextra; PMID 10593938
Klrd1 (Natural killer cells antigen CD94): listed by OmniPath ligrecextra; stimulation; PMID 9405670, 8046333, 16189514, 18332182, 9295021, 18083576, 18448674
Notch4 (Neurogenic locus notch homolog protein 4): listed by OmniPath ligrecextra; PMID 32196115
Pirb (Paired immunoglobulin-like receptor B): listed by OmniPath ligrecextra; PMID 17056715, 9531263, 10190906, 12853576, 24899623, 15670976, 19124746, 16455647, 28484462, 21270408, 27649529, 24018270
Q60709: listed by OmniPath ligrecextra; PMID 19184004
Q673W2: listed by OmniPath ligrecextra; stimulation; PMID 11163076, 11323700, 12794140, 12454284, 19858347, 23440420, 10429675, 17407096, 9686591, 32404419, 11009104, 22020283, 8617928, 8760804, 9768753, 10820396, 24018270, 15607823, 15719024, 8046332, 33441440, 31519864, 17182537, 25480565, 27045007, 23857132, 9378975, 28484462, 24563253, 12853576, 11955593, 27649529, 32196115, 25740999, 16189514, 16141329, 31210416, 28546555, 22772445, 18624290, 21746965, 25033772, 28218747, 15580655, 23804219, 21115737
Q673W4: listed by OmniPath ligrecextra; stimulation; PMID 11163076, 11323700, 12794140, 12454284, 19858347, 23440420, 10429675, 17407096, 9686591, 32404419, 11009104, 22020283, 8617928, 8760804, 9768753, 10820396, 24018270, 15607823, 15719024, 8046332, 33441440, 31519864, 17182537, 25480565, 27045007, 23857132, 9378975, 28484462, 24563253, 12853576, 11955593, 27649529, 32196115, 25740999, 16189514, 16141329, 31210416, 28546555, 22772445, 18624290, 21746965, 25033772, 28218747, 15580655, 23804219, 21115737
Q9WTJ9: listed by OmniPath ligrecextra; stimulation; PMID 9560253, 9295021, 18448674, 18332182
Q9WU32: listed by OmniPath ligrecextra; stimulation; PMID 9560253, 9295021, 18448674, 18332182